L-arginine biosynthesis in Geotalea uraniireducens (strain Rf4) (Geobacter uraniireducens)

Class: Amino-acid biosynthesis

Sub-pathway: L-arginine from L-ornithine and carbamoyl phosphate
Step 2 of 3: Argininosuccinate synthase, gene argG (Gura_0228), UniProt A5GDA4, EC 6.3.4.5
  L-citrulline + L-aspartate + ATP = 2-(N(omega)-L-arginino)succinate + AMP + diphosphate + H(+) [RHEA:10932]
  Location: Cytoplasm
  Evidence for the pathway: by sequence model
Step 3 of 3: Argininosuccinate lyase, gene argH (Gura_0231), UniProt A5GDA7, EC 4.3.2.1
  2-(N(omega)-L-arginino)succinate = fumarate + L-arginine [RHEA:24020]
  Location: Cytoplasm
  Evidence for the pathway: by sequence model

Sub-pathway: N(2)-acetyl-L-ornithine from L-glutamate
Step 2 of 4: Acetylglutamate kinase, gene argB (Gura_0225), UniProt A5GDA1, EC 2.7.2.8
  N-acetyl-L-glutamate + ATP = N-acetyl-L-glutamyl 5-phosphate + ADP [RHEA:14629]
  Location: Cytoplasm
  Function: Catalyzes the ATP-dependent phosphorylation of N-acetyl-L-glutamate.
  Evidence for the pathway: by sequence model
Step 3 of 4: N-acetyl-gamma-glutamyl-phosphate reductase, gene argC (Gura_1051), UniProt A5GAY8, EC 1.2.1.38
  N-acetyl-L-glutamate 5-semialdehyde + phosphate + NADP(+) = N-acetyl-L-glutamyl 5-phosphate + NADPH + H(+) [RHEA:21588]
  Location: Cytoplasm
  Function: Catalyzes the NADPH-dependent reduction of N-acetyl-5-glutamyl phosphate to yield N-acetyl-L-glutamate 5-semialdehyde.
  Evidence for the pathway: by sequence model
